A biochemical reaction

Equation:
UDP-alpha-D-galactose + Lipopolysaccharide <=> UDP + 3-alpha-D-Galactosyl-[lipopolysaccharide glucose]

Compounds:
  UDP (C00015, C9H14N2O12P2)
  UDP-alpha-D-galactose (C00052, C15H24N2O17P2)
  Lipopolysaccharide (C00338)
  3-alpha-D-Galactosyl-[lipopolysaccharide glucose] (C04473)

Substrate-product pairs:
  UDP / UDP-alpha-D-galactose (RC00005)

The reaction described above: UDP-alpha-D-galactose:lipopolysaccharide 3-alpha-D-galactosyltransferase
KEGG reaction R01997

Enzymes:
  lipopolysaccharide 3-alpha-galactosyltransferase (EC 2.4.1.44)

Orthologs:
  UDP-D-galactose:(glucosyl)LPS alpha-1,3-D-galactosyltransferase (waaI, rfaI, K03278)
